# Camk1 (calcium/calmodulin-dependent protein kinase I)

Organism: Mus musculus
Source: PhosphoSitePlus regulatory sites

Modified sites with a known effect (1):
- T177 phosphorylation: DPGSVLStACGTPGY | domain Pkinase | process: autophagy, induced; cell growth, induced | note: induces mitophagy | PMID 35145192

Protein type: EC 2.7.11.17; KINASE; Kinase, protein; Protein kinase, CAMK; Protein kinase, Ser/Thr (non-receptor)
UniProt: Q91YS8
